Pathway: phospholipid metabolism
Organism: Escherichia coli O1:K1 / APEC

Class: Lipid metabolism

Member: Phosphate acyltransferase, gene plsX (Ecok1_09800), UniProt A1A9Y4, EC 2.3.1.274
  a fatty acyl-[ACP] + phosphate = an acyl phosphate + holo-[ACP] [RHEA:42292]
  Location: Cytoplasm
  Evidence for the pathway: by sequence model
Member: Glycerol-3-phosphate acyltransferase, gene plsY (Ecok1_30770), UniProt A1AFY1, EC 2.3.1.15, 2.3.1.n5
  sn-glycerol 3-phosphate + an acyl-CoA = a 1-acyl-sn-glycero-3-phosphate + CoA [RHEA:15325]
  a fatty acyl-[ACP] + sn-glycerol 3-phosphate = a 1-acyl-sn-glycero-3-phosphate + holo-[ACP] [RHEA:42300]
  Location: Cell inner membrane; Multi-pass membrane protein
  Function: Catalyzes the transfer of an acyl group from acyl-ACP to glycerol-3-phosphate (G3P) to form lysophosphatidic acid (LPA). This enzyme can also utilize acyl-CoA as fatty acyl donor, but not acyl-PO(4).
  Evidence for the pathway: by sequence model
